Pathway figure: Adverse outcome pathway (AOP) network related to GLY/GBHs-associated female reproductive toxicity
Paper: Construction of
an Adverse Outcome Pathway Framework
for Glyphosate-Induced Female Reproductive Toxicity Based on Toxicity
Pathways. Bixia Peng, et al. Environ Health (Wash). 2025 Oct 03;4(2). PMC12930319, F2

Caption: Adverse outcome pathway (AOP) network related to GLY/GBHs-associated female reproductive toxicity. All KEs, except “compromised endometrial receptivity”, are documented in the AOP-wiki and are identified by the respective KE IDs. Descriptions of some KE may differ from those in the AOP-wiki. Color coding: Green represents molecular initiating events; blue represents key events involved in molecular or cellular levels; yellow represents key events involved in tissue or organic levels; pink represents adverse outcomes. Solid lines indicate adjacent or strongly supported evidence relationships; dashed lines indicate nonadjacent or weaker evidence supporting relationship
